Target: SET domain containing 7, histone lysine methyltransferase
Class: enzyme
Family: Histone methyltransferases (HMTs)
Genes: human SETD7; mouse Setd7; rat Setd7

Ligands:
(R)-PFI-2 (inhibitor, inhibition; pKi 9.5; human; PMID 25136132)